Reaction: H2O + S-[(Z)-Phenylacetohydroximoyl]-L-glutathione <-> Glutamate + N-[(S-(Z)-Phenylacetohydroximoyl)-L-cysteinyl]glycine (SABIO-RK)

Arabidopsis thaliana: glucosinolate gamma-glutamyl hydrolase (EC 3.4.19.16), GGP1 (Q9M0A7). Source: Glucosinolate engineering identifies a gamma-glutamyl peptidase (PMID 19483696).
  H2O + S-[(Z)-Phenylacetohydroximoyl]-L-glutathione => Glutamate + N-[(S-(Z)-Phenylacetohydroximoyl)-L-cysteinyl]glycine; rate law Michaelis-Menten; recombinant; Km(S-[(Z)-Phenylacetohydroximoyl]-L-glutathione) 3.7e-05 ± 8e-06 M, concentration(S-[(Z)-Phenylacetohydroximoyl]-L-glutathione) 1e-05 to 0.0002 M, concentration(unknown compound) 0.002 mg/ml